DSC3: pathway-derived functional interactions
Reactome functional interaction network. Organism: Homo sapiens.

DSC3 is functionally linked, without direction, to [same complex, shared input] FLG, PERP.
DSC3 is functionally linked, without direction, to [same complex] DSG1, DSG2, DSG3, DSG4, DSP, JUP, PKP1, PKP2, PKP3, PKP4.